Left side:
- (2E,6E,10E,14E)-geranylfarnesyl diphosphate [all-trans-pentaprenyl diphosphate(3−)]: CHEBI:57907; formula C25H41O7P2, charge -3; SMILES CC(C)=CCC/C(C)=C/CC/C(C)=C/CC/C(C)=C/CC/C(C)=C/COP(=O)([O-])OP(=O)([O-])[O-]
- 6 x isopentenyl diphosphate [isopentenyl diphosphate(3−)]: CHEBI:128769; formula C5H9O7P2, charge -3; SMILES C=C(C)CCOP(=O)([O-])OP(=O)([O-])[O-]
Right side:
- tetra-trans,hexa-cis-undecaprenyl diphosphate [tetra-trans,hexa-cis-undecaprenyl diphosphate(3−)]: CHEBI:140981; formula C55H89O7P2, charge -3; SMILES CC(C)=CCC/C(C)=C/CC/C(C)=C/CC/C(C)=C/CC/C(C)=C/CC/C(C)=C\CC/C(C)=C\CC/C(C)=C\CC/C(C)=C\CC/C(C)=C\CC/C(C)=C\COP(=O)([O-])OP(=O)([O-])[O-]
- 6 x diphosphate [diphosphate(3−)]: CHEBI:33019; formula HO7P2, charge -3; SMILES O=P([O-])([O-])OP(=O)([O-])O
Reaction SMILES (left to right): CC(C)=CCC/C(C)=C/CC/C(C)=C/CC/C(C)=C/CC/C(C)=C/COP(=O)([O-])OP(=O)([O-])[O-].C=C(C)CCOP(=O)([O-])OP(=O)([O-])[O-].C=C(C)CCOP(=O)([O-])OP(=O)([O-])[O-].C=C(C)CCOP(=O)([O-])OP(=O)([O-])[O-].C=C(C)CCOP(=O)([O-])OP(=O)([O-])[O-].C=C(C)CCOP(=O)([O-])OP(=O)([O-])[O-].C=C(C)CCOP(=O)([O-])OP(=O)([O-])[O-]>>CC(C)=CCC/C(C)=C/CC/C(C)=C/CC/C(C)=C/CC/C(C)=C/CC/C(C)=C\CC/C(C)=C\CC/C(C)=C\CC/C(C)=C\CC/C(C)=C\CC/C(C)=C\COP(=O)([O-])OP(=O)([O-])[O-].O=P([O-])([O-])OP(=O)([O-])O.O=P([O-])([O-])OP(=O)([O-])O.O=P([O-])([O-])OP(=O)([O-])O.O=P([O-])([O-])OP(=O)([O-])O.O=P([O-])([O-])OP(=O)([O-])O.O=P([O-])([O-])OP(=O)([O-])O
Status: approved, chemically balanced.

Literature: PMID:23726912

These participants make up RHEA:55384: (2E,6E,10E,14E)-geranylfarnesyl diphosphate + 6 isopentenyl diphosphate = tetra-trans,hexa-cis-undecaprenyl diphosphate + 6 diphosphate
